Targets of SWI6
Saccharomyces cerevisiae S288C, Saccharomyces Genome Database

Regulator gene: YLR182W, transcriptional regulator SWI6

Activated targets (5):
- RNR1 (YER070W), ribonucleotide-diphosphate reductase subunit RNR1: mitotic G1 phase
- CLN1 (YMR199W), cyclin CLN1: mitotic G1 phase
- CDC21 (YOR074C), thymidylate synthase: mitotic G1 phase
- CLN2 (YPL256C), cyclin CLN2: mitotic G1 phase
- CLB5 (YPR120C), B-type cyclin CLB5: Northern assay, mitotic G1 phase

Targets with both effects (1):
- SWI4 (YER111C), SBF complex DNA-binding subunit SWI4: Northern assay, cell cycle G1/S phase transition; Northern assay

Targets with no stated sign (1):
- HO (YDL227C), Hop: electrophoretic mobility shift assay, mitotic G1 phase
